Organism: Homo sapiens

Complexes listed under this subunit:
1. ERVK-25 x3, [this subunit] x3 [PDB; PDB:9nnd]

Subunit: ERVK-7